STMN1 (stathmin 1)
Homo sapiens, PhosphoSitePlus regulatory sites

Protein type: Cytoskeletal
UniProt: P16949

Modified sites with a known effect (5):
- K9 acetylation: ASSDIQVkELEKRAS | domain Stathmin | function: protein stabilization; phosphorylation | protein binding: TUBA1A (induced); RNF12 (disrupted) | note: K9 acetylation inhibits S25 phosphorylation, induces interaction with tubulin and inhibits interaction with RNF12. | PMID 35581193
- S16 phosphorylation: KELEKRAsGQAFELI | domain Stathmin | function: molecular association, regulation; activity, inhibited; phosphorylation | process: cell cycle regulation; carcinogenesis, induced; apoptosis, altered; carcinogenesis, inhibited; cell growth, inhibited; apoptosis, induced; cell motility, inhibited; signaling pathway regulation; cell growth, induced; cytoskeletal reorganization | protein binding: TUBA1A (disrupted); TUBA4A (disrupted); TACC3 (induced); TUBB (disrupted) | PMID 10913145; 11015208; 14645234; 16554300; 19359244; 20110360; 21768358; 26317901; 27041561; 30786936; 31546234; 36221072; 38385074; 7775478; 9271428
- S25 phosphorylation: QAFELILsPRSKESV | domain Stathmin | function: protein stabilization; molecular association, regulation; activity, inhibited; phosphorylation | process: cell cycle regulation; carcinogenesis, inhibited; cell growth, inhibited; apoptosis, induced; cell motility, induced; cell motility, inhibited; signaling pathway regulation; cell growth, induced; cytoskeletal reorganization | protein binding: TUBA1A (disrupted); TUBB (disrupted); TUBA1A (induced); RNF12 (disrupted); GRP78 (induced) | note: Stathmin hyperphosphorylation leads to microtubule stability. | PMID 11015208; 20110360; 23230143; 27130664; 30628717; 30786936; 31546234; 35581193; 7775478; 9271428; 9712920
- S38 phosphorylation: SVPEFPLsPPKKKDL | domain Stathmin | function: protein degradation; protein stabilization; molecular association, regulation; activity, inhibited; phosphorylation | process: cell cycle regulation; carcinogenesis, inhibited; cell growth, inhibited; apoptosis, induced; cell motility, induced; cell motility, inhibited; signaling pathway regulation; cytoskeletal reorganization; cell growth, altered | protein binding: TUBA1A (disrupted); TUBB (disrupted); GRP78 (induced) | note: Stathmin hyperphosphorylation leads to microtubule stability. | PMID 11015208; 19033656; 19162178; 20110360; 23230143; 27130664; 31546234; 38385074; 7775478; 8144611; 9271428; 9712920
- S63 phosphorylation: AAEERRKsHEAEVLK | domain Stathmin | function: protein degradation; molecular association, regulation; intracellular localization; activity, inhibited; phosphorylation | process: cell cycle regulation; apoptosis, altered; carcinogenesis, inhibited; cell growth, inhibited; apoptosis, induced; cell motility, induced; cell motility, inhibited; signaling pathway regulation; autophagy, induced; cell growth, induced; cytoskeletal reorganization | protein binding: TUBA1A (disrupted); TUBA4A (disrupted); SQSTM1 (induced); TUBB (disrupted) | PMID 10913145; 11015208; 11415983; 16554300; 17001604; 19359244; 20110360; 25198505; 30628717; 31546234; 33839152; 7775478; 9271428
